Curated model of A. baumannii ATCC 19606 (BioModels MODEL2406250008): D-Alanine metabolism; rn00550 Peptidoglycan biosynthesis; rn01100 Metabolic pathways
Organism: Acinetobacter baumannii ATCC 19606 = CIP 70.34 = JCM 6841
1 reaction and 1 gene.

1. D-alanine:D-alanine ligase (ADP-forming), EC 6.3.2.4
   2 D-Alanine + ATP -> D-Alanyl-D-alanine + ADP + Orthophosphate  (cytoplasm)
   Genes: PROKKA_01234